EC 3.2.1.B28: Pyrococcus furiosus beta-glycosidase (BRENDA) (part 3 of 3)

Schwarz, A.; Thomsen, M.S.; Nidetzky, B. Enzymatic synthesis of beta-glucosylglycerol using a continuous-flow microreactor containing thermostable beta-glycoside hydrolase CelB immobilized on coated microchannel walls (2009), Biotechnol. Bioeng., 103, 865-872.
Organisms: Pyrococcus furiosus
Protein: celB (Q51723)
Substrates and products: enzyme shows transglucosylation activity with glucosyl donors 2-nitrophenyl beta-D-glucoside and cellobiose. Transglucosylation products are 1-O-beta-D-glucopyranosyl-rac-glycerol (79%) and 2-O-beta-D-glucopyranosyl-sn-glycerol (21%)
Application: synthesis (development of a microstructured immobilized enzyme reactor for production of beta-glucosylglycerol, transglycosylation reaction, under conditions of continuous flow at 70°C. CelB is covalently attached onto coated microchannel walls to give an effective enzyme activity of 30 U per total reactor working volume of 25 ml. Glycerol causes a concentration-dependent decrease in the conversion of the glucosyl donors 2-nitrophenyl beta-D-glucoside and cellobiose via hydrolysis and strongly suppresses participation of the substrate in the reaction as glucosyl acceptor. The yields of beta-glucosylglycerol are about 80% and 60% based on 2-nitrophenyl beta-D-glucoside and cellobiose converted, respectively, and maintain up to near exhaustion of substrate, giving about 120 mM (30 g/l) of beta-glucosylglycerol from the reaction of cellobiose and 1 M glycerol. The structure of the transglucosylation products is 1-O-beta-D-glucopyranosyl-rac-glycerol (79%) and 2-O-beta-D-glucopyranosyl-sn-glycerol (21%))

Bruins, M.E.; Van Hellemond, E.W.; Janssen, A.E.; Boom, R.M. Maillard reactions and increased enzyme inactivation during oligosaccharide synthesis by a hyperthermophilic glycosidase (2003), Biotechnol. Bioeng., 81, 546-552.
Organisms: Pyrococcus furiosus
Protein: celB (Q51723)
Substrates and products: lactose + H2O <=> D-glucose + D-galactose (product: lactose is hydrolyzed into glucose and galactose, and then tri-, tetra-, and pentasaccharides are synthesized. The conversion rate for lactose increases with temperature, directly resulting in an increase in both the rate of hydrolysis and the rate of oligosaccharide synthesis. Because the increase in production rate is faster for oligosaccharide synthesis than for hydrolysis, relatively more oligosaccharides are produced at higher temperatures. At 50°C the optimum in oligosaccharide concentration, of which the occurrence is typical for a kinetically controlled reaction, is not yet reached after 250 h. At 95°C this optimum is reached within 4 h)
Thermal stability: 80 °C (at reaction temperatures of 80°C and higher, the inactivation rate of the enzyme in the presence of sugars is increased by a factor of 2, caused by the occurrence of Maillard reactions between the sugar and the enzyme)
Application: synthesis (use of CelB for oligosaccharide production from lactose in a kinetically controlled reaction. At reaction temperatures of 80°C and higher, the inactivation rate of the enzyme in the presence of sugars is increased by a factor of 2, caused by the occurrence of Maillard reactions between the sugar and the enzyme)

Watanabe,M.; Fujiwara, M.; Ishikawa, K. Encapsulation of hyperthermophilic beta-glucosidase from Pyrococcus furiosus into silica microcapsules (2014), Chem. Lett., 43, 1272-1274.
Organisms: Pyrococcus furiosus
Protein: celB (Q51723)
Substrates and products: cellobiose + H2O -> 2 D-glucose
Application: degradation (encapsulation of CelB into silica microcapsules for degradation of biomass. The encapsulated enzyme is active at 80-100°C, but diffusion of cellobiose into the silica microcapsules is a rate-limiting step)

Powers, S.L.; Robinson, C.R.; Robinson, A.S. Denaturation of an extremely stable hyperthermophilic protein occurs via a dimeric intermediate (2007), Extremophiles, 11, 179-189.
Organisms: Pyrococcus furiosus
Protein: celB (Q51723)
Thermal stability: 90 °C (protein unfolds at 90°C with an overall DELTAG° of about 20 kcal/mol. Unfolding proceeds via a three-state pathway that includes a stable intermediate species. Stability of the native and intermediate forms is concentration dependen. A model for the denaturation of beta-glucosidase predicts that the tetramer dissociates to partially folded dimers, followed by the coupled dissociation and denaturation of the dimers to unfolded monomers)

Voorhorst, W.G.B.; Gueguen, Y.; Geerling, A.C.M.; Schut, G.; Dahlke, I.; Thomm, M.; van der Oost, J.; de Vos, W.M. Transcriptional regulation in the hyperthermophilic archaeon Pyrococcus furiosus: coordinated expression of divergently oriented genes in response to beta-linked glucose polymers (1999), J. Bacteriol., 181, 3777-3783.
Organisms: Pyrococcus furiosus
Protein: celB (Q51723)
Expression: gene locus includes the celB gene, and a divergently orientated gene cluster, adhA-adhB-lamA, which codes for two alcohol dehydrogenases and an extracellular beta-1,3-endoglucanase. The in vivo and in vitro transcription initiation sites of both the celB gene and the lamA operon lie 25 nucleotides downstream of conserved TATA box motifs; up-regulated (during growth of Pyrococcus furiosus on either cellobiose or laminarin, the activities of both beta-glucosidase and endoglucanase are increased at least fivefold compared with levels during growth on maltose or pyruvate, due to an enhanced transcription of both the celB gene and the lamA operon in the presence of these glucose-containing substrates)

Kamrat, T.; Nidetzky, B. Entrapment in E. coli improves the operational stability of recombinant beta-glycosidase CelB from Pyrococcus furiosus and facilitates biocatalyst recovery (2007), J. Biotechnol., 129, 69-76.
Organisms: Pyrococcus furiosus
Protein: celB (Q51723)
Stability: half-life of free enzyme is 680 h in absence and 22 h in presence of 1 M glucose, half-life of cross-linked enzyme is 18 h in absence and 3 h in presence of 1 M glucose, half-life of cross-linked cells is 840 h in absence and 47 h in presnce of 1 M glucose, respectively
Application: synthesis (improvement of the stability of recombinant CelB by entrapment into Escherichia coli cells under conditions promoting strong inactivation. Glutardialdehyde-mediated protein cross-linking or rigidification of the cell membrane by adding magnesium ions is required to prevent release of CelB from within the cell into the bulk solution. In the presence of 1M glucose or when applying recirculation rates of 2.6per min, the entrapped enzyme is around 2fold more stable at 80°C than free CelB. The significance of the stabilisation is attenuated by the decrease in CelB initial activity which wis due to cross-linking and glutardialdehyde concentration-dependent)

Mayer, J.; Kranz, B.; Fischer, L. Continuous production of lactulose by immobilized thermostable beta-glycosidase from Pyrococcus furiosus (2010), J. Biotechnol., 145, 387-393.
Organisms: Pyrococcus furiosus
Protein: celB (Q51723)
Application: synthesis (continuous enzymatic process for the production of the prebiotic disaccharide lactulose through transgalactosylation by CelB. CelB is immobilized onto anion-exchange resin Amberlite IRA-93 or onto Eupergit C with immobilization yields of 72% and 83%, respectively, giving specific activities of 920 nkat/g dry carrier and 1500 nkat/g dry carrier at 75°C with 4-nitrophenyl-beta-D-galactopyranoside as substrate. Maximum lactulose yields of 43% related to the initial lactose concentration are reached. The corresponding productivities are 52 g lactulose per l and h using Amberlite IRA-93 and 15 g lactulose per l and h unsing Eupergit C, respectively. While both carrier-bound CelB preparations are 100% stable for at least 14 days, the half-life of the free CelB in the enzyme membrane reactor is only about 1.5 days)

Bruins, M.E.; Janssen, A.E.M.; Boom, R.M. Equilibrium shifts in enzyme reactions at high pressure (2006), J. Mol. Catal. B, 39, 124-127.
Organisms: Pyrococcus furiosus
Protein: celB (Q51723)
Substrates and products: D-glucose -> gluco-oligosaccharides + H2O (product: study on the effect of pressure on the reaction equilibrium. Oligosaccharides are synthesized from glucose in an equilibrium reaction at pressures from 0.1 to 500 MPa. The enzyme remains active at 500 MPa. The equilibrium of the reaction is influenced by pressure and shifts towards the hydrolysis side, decreasing final oligosaccharide concentrations with increasing pressure. This pressure dependence of the final product concentration and the equilibrium constant can be described with a positive reaction volume of 2.4 mol/cm3)

Zeuner, B.; Nyffenegger, C.; Mikkelsen, J.D.; Meyer, A.S. Thermostable beta-galactosidases for the synthesis of human milk oligosaccharides (2016), N. Biotechnol., 33, 355-60.
Organisms: Pyrococcus furiosus
Protein: celB (Q51723)
Substrates and products: lactose + N,N'-diacetylchitobiose -> Gal-beta(1,4)-GlcNAc-beta(1,3)-Gal-beta(1,4)-Glc + H2O; enzyme is able to catalyze formation of lacto-N-neotetraose, i.e. Gal-beta(1,4)-GlcNAc-beta(1,3)-Gal-beta(1,4)-Glc, from lactose and N,N'-diacetylchitobiose and of N-acetyllactosamine, i.e Gal-beta(1,4)-GlcNAc from N-acetylglucosamine and lactose. When compared with beta-glycosidase BglT from Thermus thermophilus, and beta-galactosidase BgaD-D from Bacillus circulans, BgaD is the most potent transgalactosidase, but both BglT and CelB can catalyze formation of LNnT and LacNAc, with BglT giving higher yields than CelB; N-acetyl-D-glucosamine + lactose -> 4-O-beta-D-galactopyranosyl-N-acetyl-D-glucosamine + D-glucose (product: transgalactosylation reaction)
Thermal stability: 80 °C (half-life 280 min); 90 °C (half-life 205 min); 95 °C (half-life 11 min)
Cloning: expression in Escherichia coli

Lin, X.A.; Zhang, W.; Chen, Y.; Yao, B.; Zhang, Z.F. Overexpression of celB gene coding for beta-glucosidase from Pyrococcus furiosus using a baculovirus expression vector system in silkworm, Bombyx mori (2006), Z. Naturforsch. C, 61, 595-600.
Organisms: Pyrococcus furiosus
Protein: celB (Q51723)
Substrates and products: 4-nitrophenyl beta-D-glucopyranoside + H2O -> 4-nitrophenol + beta-D-glucopyranose
Specific activity: 885 µmol/min/mg (recombinant protein, 90°C, pH 5.0)
pH optimum: 5 (recombinant protein)
Temperature optimum: 105 °C (recombinant protein)
Cloning: expression using a baculovirus expression vector system in silkworm, Bombyx mori
Application: synthesis (expression of enzyme using a baculovirus expression vector system in silkworm, Bombyx mori and purification to about 81% homogeneity in a single heat-treatment step. The expressed beta-glucosidase accounts for more than 10% of silkworm total haemolymph proteins. The expression level reaches 10199.5 U per ml hemolymph and 19797.4 U per silkworm larva, and the specific activity of the one-step purified crude enzyme is 885 U per mg)

Choi, J.H.; Shin, K.C.; Oh, D.K. An L213A variant of beta-glycosidase from Sulfolobus solfataricus with increased alpha-L-arabinofuranosidase activity converts ginsenoside Rc to compound K (2018), PLoS ONE, 13, e0191018 .
Organisms: Pyrococcus furiosus
Substrates and products: ginsenoside Rc + H2O -> (3beta,12beta)-dammar-24-ene-3,12,20-triol + D-glucose + L-arabinofuranose; the enzyme also contains alpha-L-arabinofuranosidase activity
Names used: beta-glycosidase